CellML model, repository jennyhelyanwe/OpenCMISSPractice: sheet_normal_v2

Publication: PMID pubmed_id

This is a CellML version of the Holzapfel equation, augmented with terms to describe remodelling
We'll use this component as the "interface" to the model, all other components are hidden via encapsulation in this component.

Component interface
  values: E11 = 0 strain, E22 = 0 strain, E33 = 0 strain, E12 = 0 strain, E13 = 0 strain, E23 = 0 strain, af = 0 strain, afs = 0 strain, an = 0 strain, as = 0 strain, bf = 0 strain, bfs = 0 strain, bn = 0 strain, bs = 0 strain, xendo = 1 strain, xperi = 1 strain
Component equations
  values: xendo = 1 strain, xperi = 1 strain
  Tdev11 = {4 * af * E11 * exp(4 * bf * E11^2) if E11 > 0; otherwise 0}
  Tdev22 = {4 * as * xperi * E22 * exp(4 * bs * xperi * E22^2) if E22 > 0; otherwise 0}
  Tdev33 = {4 * an * xendo * E33 * exp(4 * bn * xendo * E33^2) if E33 > 0; otherwise 0}
  Tdev12 = 2 * afs * E12 * exp(4 * bfs * E12^2)
  Tdev13 = E13 * 0
  Tdev23 = 0 * E23